An enzyme

This enzyme is Transferred to 3.4.23.2.
EC 3.4.4.2
Class: Hydrolases > Acting on peptide bonds (peptidases) > Peptidyl peptide hydrolases (deleted sub-subclass)

Comment
* Transferred entry: pepsin B. Now EC 3.4.23.2, pepsin B

History
* EC 3.4.4.2 created 1961, deleted 1972
